Source: MetaCyc pathway diagram

Processes:
1. O2 + 2 a ferrocytochrome b5 + 2 H+ + a [glycerolipid]-ricinoleate => a [glycerolipid]-densipolate + 2 a ferricytochrome b5 + 2 H2O
   catalysed by: acyl-lipid ω-3 desaturase (endoplasmic reticulum); acyl-lipid ω-3 desaturase
2. coenzyme A + a [glycerolipid]-densipolate => a glycerolipid + densipoloyl-CoA
   catalysed by: At1g12640
3. a glycerolipid + oleoyl-CoA <=> coenzyme A + a [glycerolipid]-oleate
   catalysed by: At1g12640
4. O2 + 2 H+ + a [glycerolipid]-oleate + 2 a ferrocytochrome b5 => a [glycerolipid]-ricinoleate + 2 a ferricytochrome b5 + H2O
   catalysed by: oleoyl-lipid 12-hydroxylase/desaturase; oleate 12-hydroxylase
5. a [glycerolipid]-ricinoleate + coenzyme A => ricinoleoyl-CoA + a glycerolipid
6. malonyl-CoA + H+ + ricinoleoyl-CoA => CO2 + coenzyme A + 3-oxo-lesqueroloyl-CoA
7. 3-oxo-lesqueroloyl-CoA + H+ + NADPH => 3R-hydroxy-lesqueroloyl-CoA + NADP+
8. 3R-hydroxy-lesqueroloyl-CoA => trans-lesqueroloyl-CoA + H2O
9. NADPH + H+ + trans-lesqueroloyl-CoA => NADP+ + lesqueroloyl-CoA
10. lesqueroloyl-CoA + a glycerolipid => a [glycerolipid]-lesquerolate + coenzyme A
   catalysed by: At1g12640
11. oleoyl-CoA + H+ + malonyl-CoA => coenzyme A + CO2 + 3-oxo-(11Z)-eicos-11-enoyl-CoA
   catalysed by: 3-ketoacyl-CoA synthase; acyl-CoA elongase; At4g34520
12. NADPH + 3-oxo-(11Z)-eicos-11-enoyl-CoA + H+ => 3R-hydroxy-(11Z)-eicos-11-enoyl-CoA + NADP+
   catalysed by: acyl-CoA elongase
13. 3R-hydroxy-(11Z)-eicos-11-enoyl-CoA => H2O + (2E,11Z)-icosa-2,11-dienoyl-CoA
   catalysed by: acyl-CoA elongase
14. H+ + (2E,11Z)-icosa-2,11-dienoyl-CoA + NADPH => NADP+ + (11Z)-icosenoyl-CoA
   catalysed by: acyl-CoA elongase
15. (11Z)-icosenoyl-CoA + a glycerolipid => a [glycerolipid]-(11Z)-eicosenoate + coenzyme A
   catalysed by: At1g12640
16. a [glycerolipid]-(11Z)-eicosenoate + 2 a ferrocytochrome b5 + 2 H+ + O2 => a [glycerolipid]-lesquerolate + H2O + 2 a ferricytochrome b5
   catalysed by: oleate 12-hydroxylase
17. 2 H+ + O2 + 2 a ferrocytochrome b5 + a [glycerolipid]-lesquerolate => 2 H2O + 2 a ferricytochrome b5 + a [glycerolipid]-auricolate
18. densipoloyl-CoA + malonyl-CoA + H+ => 3-oxo-auricoloyl-CoA + coenzyme A + CO2
19. NADPH + H+ + 3-oxo-auricoloyl-CoA => (3R)-hydroxy-auricoloyl-CoA + NADP+
20. (3R)-hydroxy-auricoloyl-CoA => H2O + (2E,11Z,17Z)-14R-hydroxy-icosa-11,17-trienoyl-CoA
21. NADPH + H+ + (2E,11Z,17Z)-14R-hydroxy-icosa-11,17-trienoyl-CoA => auricoloyl-CoA + NADP+
22. auricoloyl-CoA + a glycerolipid => coenzyme A + a [glycerolipid]-auricolate
   catalysed by: At1g12640

Pathway name: hydroxylated fatty acid biosynthesis (plants)

Identifier: PWY-6433
